EC 2.4.1.285: UDP-GlcNAc:ribostamycin N-acetylglucosaminyltransferase (BRENDA)
Reaction: UDP-N-acetyl-alpha-D-glucosamine + ribostamycin = UDP + 2'''-acetyl-6'''-hydroxyneomycin C
Class: Transferases > Glycosyltransferases > Hexosyltransferases
Synonyms: Neo15, neoK
BRENDA pathways: kanamycin biosynthesis
KEGG pathways: Biosynthesis of secondary metabolites
MetaCyc pathways: neomycin biosynthesis

Protein in Streptomyces sp.: studied in [Yokoyama 2008]
Substrates and products in Streptomyces sp.: UDP-N-acetyl-alpha-D-glucosamine + ribostamycin -> UDP + 2'''-acetyl-6'''-hydroxyneomycin C [Yokoyama 2008]
Metals and ions in Streptomyces sp.: Mg2+ (100% activity in the presence of 2 mM) [Yokoyama 2008]; Mn2+ (105% activity in the presence of 2 mM Mn2+ compared to Mg2+) [Yokoyama 2008]
Inhibitors (-) in Streptomyces sp.: Ca2+ (about 55% residual activity in the presence of 2 mM) [Yokoyama 2008]; Co2+ (about 90% residual activity in the presence of 2 mM) [Yokoyama 2008]; Cu2+ (complete inhibition in the presence of 2 mM) [Yokoyama 2008]; EDTA (about 20% residual activity in the presence of 10 mM) [Yokoyama 2008]; Ni2+ (about 80% residual activity in the presence of 2 mM) [Yokoyama 2008]; Zn2+ (complete inhibition in the presence of 2 mM) [Yokoyama 2008]
Cloning in Streptomyces sp.: expressed in Escherichia coli BL21(DE3) cells [Yokoyama 2008]
Purification in Streptomyces sp.: DEAE Sepharose column chromatography, Superdex Hi-Load 200 gel filtration, and Mono Q column chromatography [Yokoyama 2008]
Names used in Streptomyces sp.: Neo15 [Yokoyama 2008]; neoK [Yokoyama 2008]

Protein in Streptomyces fradiae: studied in [Yokoyama 2008]
Substrates and products in Streptomyces fradiae: UDP-N-acetyl-alpha-D-glucosamine + ribostamycin -> UDP + 2'''-acetyl-6'''-hydroxyneomycin C [Yokoyama 2008]
Metals and ions in Streptomyces fradiae: Mg2+ [Yokoyama 2008]; Mn2+ [Yokoyama 2008]
Inhibitors (-) in Streptomyces fradiae: Cu2+ (inhibits activity) [Yokoyama 2008]; Zn2+ (inhibits activity) [Yokoyama 2008]
Function in Streptomyces fradiae: metabolism (NeoK is a glycosyltransferase that catalyzes the retaining glycosylation of ribostamycin with UDP-GlcNAc as a sugar donor) [Yokoyama 2008]
pH optimum in Streptomyces fradiae: 7 (assay at) [Yokoyama 2008]
Temperature optimum in Streptomyces fradiae: 28 °C (assay at) [Yokoyama 2008]
Cloning in Streptomyces fradiae: expressed as a His-tagged fusion protein in Escherichia coli [Yokoyama 2008]
Purification in Streptomyces fradiae: purified to homogeneity by DEAE Sepharose column chromatography, gel filtration, and MonoQ column chromatography [Yokoyama 2008]
Names used in Streptomyces fradiae: neoK [Yokoyama 2008]

References:
[Yokoyama 2008] Yokoyama, K.; Yamamoto, Y.; Kudo, F.; Eguchi, T. Involvement of two distinct N-acetylglucosaminyltransferases and a dual-function deacetylase in neomycin biosynthesis (2008), ChemBioChem, 9, 865-869.